Text mining of the figure suggests these Homo sapiens genes: HMGB1, CTSC

Caption: Schematic of relevant metabolic pathways in S. cerevisiae and B. cinerea. The enzymatic reactions framed in yellow are present in S. cerevisiae, while the grey box represents the heterologous reactions catalysed by enzymes from B. cinerea (Pathway according to Takino et al. []). Genes modified or integrated in at least one of the engineered S. cerevisiae strains are shown in blue. CoA coenzyme A, HMG-CoA 3-hydroxy-3-methylglutaryl-CoA, MVA mevalonic acid, MVA-P phosphomevalonate, MVA-PP diphosphomevalonate, IPP isopentenyl diphosphate, DMAPP dimethylallyl diphosphate, GPP geranyl diphosphate, FPP farnesyl diphosphate, FOH farnesol, ABA abscisic acid, α-KG α-ketoglutarate, Glu glutamate, α-IE α-ionylideneethane, α-IAA α-ionylideneacetic acid, DH-α-IAA 1′,4′-trans-dihydroxy-α-ionylideneacetic acid
Paper: Integration of a multi-step heterologous pathway in Saccharomyces cerevisiae for the production of abscisic acid. Maximilian Otto, et al. Microb Cell Fact. 2019;18:205. PMC6876084, F1
Pathway figure: Schematic of relevant metabolic pathways in S
